Pathway: coenzyme A biosynthesis
Organism: Histophilus somni (strain 2336) (Haemophilus somnus)

Class: Cofactor biosynthesis

Sub-pathway: CoA from (R)-pantothenate
Step 1 of 5: Pantothenate kinase, gene coaA (HSM_0064), UniProt B0UV22, EC 2.7.1.33
  (R)-pantothenate + ATP = (R)-4'-phosphopantothenate + ADP + H(+) [RHEA:16373]
  Location: Cytoplasm
  Evidence for the pathway: by sequence model
Step 4 of 5: Phosphopantetheine adenylyltransferase, gene coaD (HSM_0422), UniProt B0URI7, EC 2.7.7.3
  (R)-4'-phosphopantetheine + ATP + H(+) = 3'-dephospho-CoA + diphosphate [RHEA:19801]
  Cofactors: Mg(2+)
  Location: Cytoplasm
  Evidence for the pathway: by sequence model
